Nitrogen Availability Affects the Metabolic Profile in Cyanobacteria
Nitrogen Availability Affects the Metabolic Profile in Cyanobacteria. Kosuke Inabe, et al. Metabolites. 2021 Dec;11(12):867. PMC8707274, F7

Reaction scheme with different nitrogen sources. The reaction scheme around the GS-GOGAT cycle and the GDH pathway was constructed based on the results obtained. The bold arrows, thin arrows, and dotted arrows indicate the enhanced, not changed, and weakened fluxes in each reaction. (A), the reaction scheme during the early log phase when Synechocystis was grown in Na15NO3 medium; (B), the reaction scheme during late log phase when Synechocystis was grown in Na15NO3 medium; (C), the reaction scheme when Synechocystis was grown in 15NH4Cl medium. The enlarged characters and molecular structure represent larger pool sizes of the molecule.
